Gm54594 (MGI:MGI:6845666)
Organism: Mus musculus
Type: Gene Ontology causal activity model

Annotated activities:
- MGI:6845666 acts causally upstream of or within response to bacterium [expression pattern: PMID 23012479]